CA12 (Homo sapiens): relations recorded in Comparative Toxicogenomics Database
Pathway Commons computed the links between genes from records about chemicals. Many just mean that two genes share a chemical or a treatment in the cited papers.

CA12 has its expression controlled by CA9 [PMID 21851094]; EGF [PMID 24758408]; ESR1 [PMID 19059307, 25136773]; ESR2 [PMID 19059307]; INS [PMID 28628672]; NAT10 [PMID 35877022]; NOG [PMID 27188386]; NR3C1 [PMID 25136773]; PPARA [PMID 19710929]; TGFB1 [PMID 30165855].
CA12 has its state changed by SLC19A3 [PMID 26528626, 30344913]; SLC22A2 [PMID 16006492, 30344913]; SLC22A8 [PMID 15319347, 15496291, 16006492, 16291876, 30344913].
CA12 is affected by 14-Deoxy-11,12-didehydroandrographolide [PMID 22101062]; 17beta-estradiol [PMID 14699072, 15223131, 15913882, 16474171, 19619570, 20404318 and 9 more]; 2,3,7,8-tetrachlorodibenzodioxine [PMID 19574409, 19619570, 20106945, 21632981, 21802500, 26159488]; 2-palmitoylglycerol [PMID 37199045]; 3-isobutyl-1-methyl-7H-xanthine [PMID 28628672]; 3-methylcholanthrene [PMID 20348232]; 4-methylumbelliferyl beta-D-galactoside [PMID 22077347]; 5-aza-2'-deoxycytidine [PMID 21856257]; Arsenic [PMID 32603190]; CGP 52608 [PMID 28238834]; Enterolactone [PMID 19167446]; N(alpha)-methyl-L-tryptophan [PMID 31054353]; N,N-diethyl-m-toluamide [PMID 27091632]; N-Nitrosopyrrolidine [PMID 32234424]; O-methyleugenol [PMID 32234424]; acetazolamide [PMID 21851094]; acrylamide [PMID 32763439]; afimoxifene [PMID 21233418]; aflatoxin B1 [PMID 22100608]; amphotericin B [PMID 28534445]; aristolochic acid A [PMID 33212167]; benzo[a]pyrene [PMID 21802500, 25690898, 27901495, 32234424]; benzo[a]pyrene diol epoxide I [PMID 20382639]; bisphenol A [PMID 16474171, 20170705, 23019147, 27685785, 28628672, 29275510 and 6 more]; bosentan [PMID 29761207].
CA12 is affected by butanal [PMID 26079696]; cadmium atom [PMID 21120746]; calcitriol [PMID 14996990]; cisplatin [PMID 27392435]; clomiphene [PMID 26865669]; cobalt dichloride [PMID 23052192]; copper(II) sulfate [PMID 19549813]; coumestrol [PMID 19167446]; cyclosporin A [PMID 20106945, 27989131]; cytarabine [PMID 21198554]; dexamethasone [PMID 25136773, 28628672]; diethylstilbestrol [PMID 26865669]; dimethylarsinic acid [PMID 17720352]; dioxygen [PMID 19695866, 20042640, 21851094]; dorsomorphin [PMID 27188386]; endosulfan [PMID 26159488]; entinostat [PMID 26272509, 27188386]; estrogen [PMID 21233418]; estrone [PMID 26865669]; famotidine; fipronil [PMID 27091632]; fulvestrant [PMID 25136773, 26865669, 31601247]; genistein [PMID 16474171, 23019147, 25136773, 26865667, 26865669]; hexestrol [PMID 26865669]; hydrogen peroxide [PMID 20044591].
CA12 is affected by indometacin [PMID 28628672]; lead(0) [PMID 19921347]; menadione [PMID 20044591]; mestranol [PMID 26865669]; mifepristone [PMID 25136773]; oryzalin; panobinostat [PMID 26272509, 27188386]; phenobarbital [PMID 19084549]; pirinixic acid [PMID 19710929]; polychlorobiphenyl [PMID 16474171]; progesterone [PMID 20660070]; raloxifene hydrochloride [PMID 14699072, 19059307, 26865669, 29458080]; silicon dioxide [PMID 25895662]; sodium arsenite [PMID 34032870]; tamoxifen [PMID 14699072, 19059307]; temozolomide [PMID 31758290]; topiramate [PMID 21314129]; trichostatin A [PMID 24935251]; triclosan [PMID 30510588]; tris(2-butoxyethyl) phosphate [PMID 29024780]; troglitazone [PMID 25572481]; urethane [PMID 28818685]; valproic acid [PMID 23179753, 24383497, 24935251, 26272509, 27188386, 28001369 and 1 more]; zearalenone [PMID 33419253, 36828454].
CA12 is in a complex with AHR; ESR1; RORA.